CORO2B (coronin, actin binding protein, 2B)
Signalling relations curated in SPIKE. Organism: Homo sapiens.

- Upstream: CREB1 activates (+) CORO2B by transcription regulation. CREB1 TF target genes [Sherman 2010, PMID 20864035]
- Upstream: MIR185 inhibits (-) CORO2B. quantitative RT-PCR [Takahashi 2009, PMID 19688090]
- Interacts with: VCL (IP) [PMID 16189514]; TSC22D1 (IP) [PMID 16169070]